# APP-Abeta42-VDAC1 complex

Organism: Homo sapiens
Source: CORUM
Cell line: frontal and entorhinal cortex of human brains affected by AD; SHSY-5Y cells; hippocampal HT22 cells
Purification: coimmunoprecipitation; far western blotting; fluorescence technology
Reference: PMID 25168729

Voltage-dependent anion channel (VDAC) is a mitochondrial protein abundantly found in neuronal lipid rafts. In these membrane domains, VDAC is associated with a complex of signalling proteins that trigger neuroprotective responses. It is demonstrated that VDAC1 associates with APP (100 kDa full-length APP) and Abeta (1-42 fragment, oligomeric) in lipid rafts of neurons (PMID: 25168729). VDAC colocalizes with APP and soluble oligomeric forms of Abeta (AbetaO) in the frontal cortex of AD patients, confirming its relevance to AD progression (PMID: 38808033). VDAC1 associates with APP (100 kDa full-length APP) and Abeta (1-42 fragment of APP, oligomeric) (PMID: 25168729).

Subunits (2):
- APP (amyloid beta precursor protein): Amyloid-beta precursor protein
- VDAC1 (voltage dependent anion channel 1): Non-selective voltage-gated ion channel VDAC1

Synonyms: APP(full length)-Abeta(1-42)-VDAC1 complex
Functions: amyloid-beta binding; mitochondrion; cell death; voltage-gated monoatomic anion channel activity; membrane raft
Disease: APP is involved in Alzheimer's disease.
Drugs: Aducanumab reduced brain amyloid-beta plaques in a time- and dose-dependent manner and a slowed decline in cognition in the high-dose treated group. It has been the first drug targeting the AD pathologic hallmark and has effectively reduced the clinical progression of the disease, however, was only effective in the mild or early stages of AD (PMID: 36775284). Lecanemab (Leqembi) did not slow cognitive decline in APOE4 carriers; rather, it enhanced the decline in study participants with 2 APOE4 genes (PMID: 37676096).
